Relations of Homo sapiens INTS6 in Comparative Toxicogenomics Database, through Pathway Commons
Gene-to-gene relations here were derived automatically, often by joining two papers through a shared chemical. They need not mean that one gene acts on the other.

INTS6 has its expression controlled by NOG [PMID 27188386].
INTS6 has its state changed by OGA.
INTS6 is affected by 2-methylcholine [PMID 21179406]; Arsenic [PMID 25304211]; Arsenic Trioxide [PMID 20458559]; N(alpha)-methyl-L-tryptophan [PMID 31054353]; N,N,N',N'-tetrakis(2-pyridylmethyl)ethylenediamine [PMID 12756304]; Selenium [PMID 19244175]; Silver [PMID 26014281]; Vitamin E [PMID 19244175]; acrolein [PMID 32699268]; alpha-pinene [PMID 32699268]; benzo[a]pyrene [PMID 27901495]; benzo[a]pyrene diol epoxide I [PMID 19150397, 20018196]; cisplatin [PMID 27392435]; copper(II) sulfate [PMID 19549813]; crocidolite asbestos [PMID 18687144]; dicrotophos [PMID 28302478]; dorsomorphin [PMID 27188386]; enzyme inhibitor [PMID 23301498]; formaldehyde [PMID 20655997]; ivermectin [PMID 32959892]; methylisothiazolinone [PMID 31629900]; methylmercury chloride [PMID 28001369]; ozone [PMID 32699268]; paracetamol [PMID 21420995, 22230336]; pentanal [PMID 26079696].
INTS6 is affected by phenylmercury acetate [PMID 26272509, 27188386]; rifampicin [PMID 24552687]; sunitinib [PMID 31533062]; testosterone enanthate [PMID 17440010]; thimerosal [PMID 27188386]; trichostatin A [PMID 24935251, 26272509, 27188386]; triclosan [PMID 30510588]; urethane [PMID 28818685]; valproic acid [PMID 23179753, 24383497, 24935251, 25979313, 26272509, 27188386 and 1 more]; volatile organic compound [PMID 32699268]; vorinostat [PMID 27188386]; zinc sulfate [PMID 12756304].